Biotin biosynthesis in Francisella tularensis subsp. tularensis (strain FSC 198)

Class: Cofactor biosynthesis

Sub-pathway: biotin from 7,8-diaminononanoate
Step 1 of 2: ATP-dependent dethiobiotin synthetase BioD, gene bioD (FTF0934c), UniProt Q14HR7, EC 6.3.3.3
  (7R,8S)-7,8-diammoniononanoate + CO2 + ATP = (4R,5S)-dethiobiotin + ADP + phosphate + 3 H(+) [RHEA:15805]
  Cofactors: Mg(2+)
  Location: Cytoplasm
  Function: Catalyzes a mechanistically unusual reaction, the ATP-dependent insertion of CO2 between the N7 and N8 nitrogen atoms of 7,8-diaminopelargonic acid (DAPA, also called 7,8-diammoniononanoate) to form a ureido ring.
  Evidence for the pathway: by sequence model
Step 2 of 2: Biotin synthase, gene bioB (FTF0937c), UniProt Q14HR4, EC 2.8.1.6
  (4R,5S)-dethiobiotin + (sulfur carrier)-SH + 2 reduced [2Fe-2S]-[ferredoxin] + 2 S-adenosyl-L-methionine = (sulfur carrier)-H + biotin + 2 5'-deoxyadenosine + 2 L-methionine + 2 oxidized [2Fe-2S]-[ferredoxin] [RHEA:22060]
  Cofactors: [4Fe-4S] cluster, [2Fe-2S] cluster
  Evidence for the pathway: by sequence model
